Organism: Homo sapiens (Human)

Member: Cytochrome P450 4F2, gene CYP4F2, UniProt P78329, EC 1.14.14.1, 1.14.14.79, 1.14.14.94, 1.14.14.78
  an organic molecule + reduced [NADPH--hemoprotein reductase] + O2 => an alcohol + oxidized [NADPH--hemoprotein reductase] + H2O + H(+) [RHEA:17149] PMID:10660572, PMID:11997390, PMID:24138531, PMID:8026587
  (5Z,8Z,11Z,14Z)-eicosatetraenoate + reduced [NADPH--hemoprotein reductase] + O2 => 20-hydroxy-(5Z,8Z,11Z,14Z)-eicosatetraenoate + oxidized [NADPH--hemoprotein reductase] + H2O + H(+) [RHEA:39755] PMID:10660572, PMID:17341693, PMID:18577768, PMID:24138531
  (5Z,8Z,11Z)-eicosatrienoate + reduced [NADPH--hemoprotein reductase] + O2 => 20-hydroxy-(5Z,8Z,11Z)-eicosatrienoate + oxidized [NADPH--hemoprotein reductase] + H2O + H(+) [RHEA:50164] PMID:18577768
  (5Z,8Z,11Z,14Z,17Z)-eicosapentaenoate + reduced [NADPH--hemoprotein reductase] + O2 => 20-hydroxy-(5Z,8Z,11Z,14Z,17Z)-eicosapentaenoate + oxidized [NADPH--hemoprotein reductase] + H2O + H(+) [RHEA:39791] PMID:18577768
  (4Z,7Z,10Z,13Z,16Z,19Z)-docosahexaenoate + reduced [NADPH--hemoprotein reductase] + O2 => 22-hydroxy-(4Z,7Z,10Z,13Z,16Z,19Z)-docosahexaenoate + oxidized [NADPH--hemoprotein reductase] + H2O + H(+) [RHEA:40155] PMID:18577768
  8,9-epoxy-(5Z,11Z,14Z)-eicosatrienoate + reduced [NADPH--hemoprotein reductase] + O2 => 20-hydroxy-8,9-epoxy-(5Z,11Z,14Z)-eicosatrienoate + oxidized [NADPH--hemoprotein reductase] + H2O + H(+) [RHEA:53572] PMID:15145985
  (9S,10R)-epoxy-octadecanoate + reduced [NADPH--hemoprotein reductase] + O2 => 18-hydroxy-(9S,10R)-epoxy-octadecanoate + oxidized [NADPH--hemoprotein reductase] + H2O + H(+) [RHEA:53552] PMID:15145985
  (9R,10S)-epoxy-octadecanoate + reduced [NADPH--hemoprotein reductase] + O2 => 18-hydroxy-(9R,10S)-epoxy-octadecanoate + oxidized [NADPH--hemoprotein reductase] + H2O + H(+) [RHEA:53556] PMID:15145985
  12,13-epoxy-(9Z)-octadecenoate + reduced [NADPH--hemoprotein reductase] + O2 => 18-hydroxy-12,13-epoxy-(9Z)-octadecenoate + oxidized [NADPH--hemoprotein reductase] + H2O + H(+) [RHEA:53568] PMID:15145985
  9,10-epoxy-(12Z)-octadecenoate + reduced [NADPH--hemoprotein reductase] + O2 => 18-hydroxy-9,10-epoxy-(12Z)-octadecenoate + oxidized [NADPH--hemoprotein reductase] + H2O + H(+) [RHEA:53564] PMID:15145985
  8-hydroxy-(5Z,9E,11Z,14Z)-eicosatetraenoate + reduced [NADPH--hemoprotein reductase] + O2 => 8,20-dihydroxy-(5Z,9E,11Z,14Z)-eicosatetraenoate + oxidized [NADPH--hemoprotein reductase] + H2O + H(+) [RHEA:48660] PMID:10833273
  12-hydroxy-(5Z,8Z,10E,14Z)-eicosatetraenoate + reduced [NADPH--hemoprotein reductase] + O2 => 12,20-dihydroxy-(5Z,8Z,10E,14Z)-eicosatetraenoate + oxidized [NADPH--hemoprotein reductase] + H2O + H(+) [RHEA:48664] PMID:10833273
  12-hydroxyoctadecanoate + reduced [NADPH--hemoprotein reductase] + O2 => 12,18-dihydroxyoctadecanoate + oxidized [NADPH--hemoprotein reductase] + H2O + H(+) [RHEA:49376] PMID:10833273
  docosanoate + reduced [NADPH--hemoprotein reductase] + O2 => 22-hydroxydocosanoate + oxidized [NADPH--hemoprotein reductase] + H2O + H(+) [RHEA:40079] PMID:16547005
  22-hydroxydocosanoate + reduced [NADPH--hemoprotein reductase] + O2 => 22-oxodocosanoate + oxidized [NADPH--hemoprotein reductase] + 2 H2O + H(+) [RHEA:39055] PMID:18182499
  22-oxodocosanoate + reduced [NADPH--hemoprotein reductase] + O2 => docosanedioate + oxidized [NADPH--hemoprotein reductase] + H2O + 2 H(+) [RHEA:39043] PMID:18182499
  tetracosanoate + reduced [NADPH--hemoprotein reductase] + O2 => 24-hydroxytetracosanoate + oxidized [NADPH--hemoprotein reductase] + H2O + H(+) [RHEA:39719] PMID:16547005
  hexacosanoate + reduced [NADPH--hemoprotein reductase] + O2 => 26-hydroxyhexacosanoate + oxidized [NADPH--hemoprotein reductase] + H2O + H(+) [RHEA:40083] PMID:16547005
  26-hydroxyhexacosanoate + reduced [NADPH--hemoprotein reductase] + O2 => 26-oxohexacosanoate + oxidized [NADPH--hemoprotein reductase] + 2 H2O + H(+) [RHEA:39059] PMID:16547005
  26-oxohexacosanoate + reduced [NADPH--hemoprotein reductase] + O2 => hexacosanedioate + oxidized [NADPH--hemoprotein reductase] + H2O + 2 H(+) [RHEA:39047] PMID:16547005, PMID:18182499
  3-hydroxyoctadecanoate + reduced [NADPH--hemoprotein reductase] + O2 => 3,18-dihydroxyoctadecanoate + oxidized [NADPH--hemoprotein reductase] + H2O + H(+) [RHEA:39735] PMID:18065749
  3-hydroxyhexadecanoate + reduced [NADPH--hemoprotein reductase] + O2 => 3,16-dihydroxyhexadecanoate + oxidized [NADPH--hemoprotein reductase] + H2O + H(+) [RHEA:39731] PMID:18065749
  leukotriene B4 + reduced [NADPH--hemoprotein reductase] + O2 => 20-hydroxy-leukotriene B4 + oxidized [NADPH--hemoprotein reductase] + H2O + H(+) [RHEA:22176] PMID:10833273, PMID:8026587, PMID:9799565
  6-trans-leukotriene B4 + reduced [NADPH--hemoprotein reductase] + O2 => 20-hydroxy-6-trans-leukotriene B4 + oxidized [NADPH--hemoprotein reductase] + H2O + H(+) [RHEA:48676] PMID:10833273
  lipoxin A4 + reduced [NADPH--hemoprotein reductase] + O2 => 20-hydroxy-lipoxin A4 + oxidized [NADPH--hemoprotein reductase] + H2O + H(+) [RHEA:48648] PMID:10833273
  menaquinone-4 + reduced [NADPH--hemoprotein reductase] + O2 => omega-hydroxymenaquinone-4 + oxidized [NADPH--hemoprotein reductase] + H2O + H(+) [RHEA:41520] PMID:24138531
  phylloquinone + reduced [NADPH--hemoprotein reductase] + O2 => omega-hydroxyphylloquinone + oxidized [NADPH--hemoprotein reductase] + H2O + H(+) [RHEA:41516] PMID:24138531
  (+)-alpha-tocopherol + reduced [NADPH--hemoprotein reductase] + O2 => 13-hydroxy-alpha-tocopherol + oxidized [NADPH--hemoprotein reductase] + H2O + H(+) [RHEA:45108] PMID:11997390
  gamma-tocopherol + NADPH + O2 + H(+) => 13-hydroxy-gamma-tocopherol + NADP(+) + H2O [RHEA:45112] PMID:11997390
  Cofactors: heme
  Regulation: Inhibited by dietary sesamin.
  Location: Microsome membrane; Peripheral membrane protein. Endoplasmic reticulum membrane; Peripheral membrane protein
  Evidence for the pathway: experimental (PMID:10833273)

Pathway: leukotriene B4 degradation (lipid metabolism) in Homo sapiens (Human).
